Data on one enzyme class from the literature (BRENDA)
Substrates and products in Streptomyces clavuligerus: geranylgeranyl diphosphate -> (13E)-labda-7,13-dien-15-yl diphosphate [Yamada 2016]
Metals and ions in Streptomyces clavuligerus: Mg2+ (assay in presence of) [Yamada 2016]
Function in Streptomyces clavuligerus: physiological function (SCLAV_p0490 catalyzes the generation of labda-8(17),13-dienyl diphosphate by the release of a proton at H-7 in the C8-carbonium ion of (+)-copalyl diphosphate) [Yamada 2016]
Cloning in Streptomyces clavuligerus: expression in Escherichia coli [Yamada 2016]
Natural substrates and products in Mycobacterium tuberculosis: geranylgeranyl diphosphate -> halima-5,13-dienyl diphosphate + labda-8,13-dienyl diphosphate + labda-7,13-dienyl diphosphate + ? (the enzyme produces small amounts of halima-5,13-dienyl diphosphate and labda-8,13-dienyl diphosphate, along with trace amounts of labda-7,13-dienyl diphosphate, as well as an unknown product) [Lemke 2022]
Cloning in Mycobacterium tuberculosis: expressed in Escherichia coli [Lemke 2022]
Substrates and products in Streptomyces clavuligerus ATCC 27064: geranylgeranyl diphosphate -> (13E)-labda-7,13-dien-15-yl diphosphate [Yamada 2016]
Natural substrates and products in Mycobacterium tuberculosis H37Rv: geranylgeranyl diphosphate -> halima-5,13-dienyl diphosphate + labda-8,13-dienyl diphosphate + labda-7,13-dienyl diphosphate + ? (the enzyme produces small amounts of halima-5,13-dienyl diphosphate and labda-8,13-dienyl diphosphate, along with trace amounts of labda-7,13-dienyl diphosphate, as well as an unknown product) [Lemke 2022]

Enzyme: EC 5.5.1.30: labda-7,13-dienyl diphosphate synthase.
Protein in Streptomyces clavuligerus: SCLAV_p0490 (D5SJ87) [Yamada 2016]
Names used in Streptomyces clavuligerus: prenyltransferase and squalene oxidase repeat protein [Yamada 2016]; SCLAV_p0490 [Yamada 2016]
Protein in Mycobacterium tuberculosis: studied in [Lemke 2022]
Names used in Mycobacterium tuberculosis: HPS:F171A (mutant F171A of class II diterpene cyclase Rv3377c) [Lemke 2022]
Protein in Streptomyces clavuligerus ATCC 27064: SCLAV_p0490 (D5SJ87) [Yamada 2016]
Protein in Mycobacterium tuberculosis H37Rv: studied in [Lemke 2022]

References:
[Yamada 2016] Yamada, Y.; Komatsu, M.; Ikeda, H. Chemical diversity of labdane-type bicyclic diterpene biosynthesis in Actinomycetales microorganisms (2016), J. Antibiot., 69, 515-523 .
[Lemke 2022] Lemke, C.; Roach, K.; Ortega, T.; Tantillo, D.J.; Siegel, J.B.; Peters, R.J. Investigation of acid-base catalysis in halimadienyl diphosphate synthase involved in Mycobacterium tuberculosis virulence (2022), ACS Bio Med Chem Au, 2, 490-498.